# CDC42EP4
Organism: Homo sapiens
Identifier: Q9H3Q1
Protein name: Cdc42 effector protein 4

Regulation collected from pathway and interaction resources:
1. CDC42 (Cell division control protein 42 homolog) acts on CDC42EP4 [HINT, SPIKE; PMID 31478661, 35271311, 10490598, 20936779]
2. PRKCA (Protein kinase C alpha type) inhibits CDC42EP4 [PhosphoSite, RLIMS-P, SIGNOR, iPTMnet; PMID 25086031]
3. TGFBR1 (TGF-beta receptor type-1) acts on CDC42EP4 [HPRD, PhosphoPoint; PMID 15761153]
4. AR (Androgen receptor) regulates transcription of CDC42EP4 [HTRIdb; PMID 20610535]
5. Phosphorylation at Ser18 by PRKCA [PhosphoSite, RLIMS-P, SIGNOR; PMID 25086031]
6. Phosphorylation at Ser80 by PRKCA [PhosphoSite, SIGNOR; PMID 25086031]
7. Binding partners, no direction known: WDR6 [HPRD, SPIKE; PMID 16189514]

Intercellular roles and location: intracellular